sulfate adenylyltransferase (ADP) / adenylylsulfatase
KEGG ortholog K22966
Symbol: HINT4
EC: 2.7.7.5, 3.6.2.1

## Reactions catalysed
  ADP + Sulfate <=> Orthophosphate + Adenylyl sulfate (R00530)
  Adenylyl sulfate + H2O <=> AMP + Sulfate (R00531)

## Pathways
  Sulfur metabolism (map00920)
  Metabolic pathways (map01100)
  Microbial metabolism in diverse environments (map01120)

## Functional classification
  Enzymes > 2. Transferases > 2.7  Transferring phosphorus-containing groups > 2.7.7  Nucleotidyltransferases > 2.7.7.5  sulfate adenylyltransferase (ADP)
  Enzymes > 3. Hydrolases > 3.6  Acting on acid anhydrides > 3.6.2  In sulfonyl-containing anhydrides > 3.6.2.1  adenylylsulfatase

## Genes in model organisms
  Arabidopsis thaliana (thale cress): HINT4
  Oryza sativa japonica (Japanese rice): 4336514

## Cross-references
  GO: 0004780 0047627

## References
  Guranowski A et al. Dual activity of certain HIT-proteins: A. thaliana Hint4 and C. elegans DcpS act on adenosine 5'-phosphosulfate as hydrolases (forming AMP) and as phosphorylases  (forming ADP). FEBS Lett 584:93-8 (2010) doi:10.1016/j.febslet.2009.11.003
